IL2: innate immunity interactions
Curated in InnateDB. Organism: Homo sapiens.

- CREM physically associates with IL2 promoter (physical association; IL2 DNA). chromatin immunoprecipitation assay, T cell, T-lymphocyte cell line, PMID 17056544
- CTNNB1 physically associates with IL2 promoter (physical association; IL2 DNA). chromatin immunoprecipitation assay, regulatory T cell, peripheral blood, PMID 23954131
- FOXP3 physically associates with IL2 promoter (physical association; FOXP3 DNA, IL2 DNA). chromatin immunoprecipitation assay, T cell, peripheral blood mononuclear cell, PMID 22806628
- FOXP3 physically associates with IL2 promoter (physical association; FOXP3 DNA, IL2 DNA). chromatin immunoprecipitation assay, regulatory T cell, peripheral blood, PMID 23954131
- HDAC1 physically associates with IL2 promoter (physical association; IL2 DNA). chromatin immunoprecipitation assay, T cell, T-lymphocyte cell line, PMID 17056544
- HDAC1 physically associates with IL2 promoter (physical association; IL2 DNA). chromatin immunoprecipitation assay, T cell, peripheral blood mononuclear cell, PMID 17056544
- HDAC1 physically associates with IL2 promoter (physical association; IL2 DNA). chromatin immunoprecipitation assay, T cell, peripheral blood, PMID 21976679
- NFATC1 physically associates with IL2 enhancer (physical association; IL2 DNA). chromatin immunoprecipitation assay, T cell, T-lymphocyte cell line, PMID 16498406
- NFATC3 physically associates with IL2 promoter (physical association; IL2 DNA). electrophoretic mobility supershift assay, epithelial cell, gastric cancer cell line, PMID 15980153
- POU2F1 physically associates with IL2 enhancer (physical association; IL2 DNA). chromatin immunoprecipitation assay, T cell, T-lymphocyte cell line, PMID 16498406
- RELA physically associates with IL2 promoter (physical association; IL2 DNA). chromatin immunoprecipitation assay, T cell, T-lymphocyte cell line, PMID 17056544
- RUNX1 physically associates with IL2 promoter (physical association; RUNX1 DNA, IL2 DNA). chromatin immunoprecipitation assay, T cell, T-lymphocyte cell line, PMID 22253733
- TCF7 physically associates with IL2 promoter (physical association; IL2 DNA). chromatin immunoprecipitation assay, regulatory T cell, peripheral blood, PMID 23954131